Pathway figure: Reversing Post-Infectious Epigenetic-Mediated Immune Suppression
Paper: Reversing Post-Infectious Epigenetic-Mediated Immune Suppression. Abhimanyu, et al. Front Immunol. 2021;12:688132. PMC8215363, F2
Candidate Homo sapiens genes, from OCR of the figure and alias matching: HDAC3, NEB, IRF3, TRAF6, MYD88, CXCL10, SIRT1, RELB, HMGB1, DNMT1, SOCS3, IL1B, TNF, SOCS1

Caption: Signaling cascade and transcription factors that mediate epigenetic changes that inhibit host immunity in myeloid cells. TLR4 recognizes LPS, and engages the MyD88-TRIF pathway to induce the TFs: NF-κB, AP-1, IRF3, IRF5 which leads to the induction of pro-inflammatory genes such as TNFA, IL1B, IL6, COX2 etc. IRF3 induces the production of IFNβ and TGFβ, which adds to the IFN signaling and induces STAT1 leading to transcription of CCL5, CXCL10 and IRF7. Overwhelming LPS stimulation as seen in sepsis, leads to lesser production and engagement of TLR4 and its pathway components, with over-inflammation leading to production of inhibitory molecules such as IRAK-M, A20, Pellino-3, SHIP, which inhibit various parts of the LPS-TLR4 signaling cascade, leading to a tolerized phenotype. Epigenetically, multiple mechanisms have been shown to lead to and maintenance of the tolerized phenotype. Guided by TFs such as NF-κB and its isoform RelB, which can recruit HDACs (SIRT included) either alone or in a repressome complex, usually with a chromatin modifier such as SWI/SNF results in deacetylation of histones, followed by addition of repressive methylation (H3K9, H3K3) by DNMT such as SMYD5 (in the NCOR-HDAC3 repressome), or KMT such as G9a bound to HMGB1 (can recruit H1 and HP1) to close the chromatin and suppress gene expression. Lineage TFs such as PU.1 provide good example of this assembly of the SWI/SNF complex containing BRG1 which can recruit HAT (p300) to acetylate H4K, HMT (MLL1/2/3) to add permissive H3K4 and demethylase such as JMJD3 to remove repressive H3K27 to activate inflammatory genes upon LPS stimulation. The same PU.1 when bound to co-repressor BCL6 can induce tolerance by losing the SWI/SNF complex and recruitment of NuRD, which recruits HDAC3 to remove acetylation and induce de novo methylation via DNMT1/3B to close the chromatin and thus shutting down inflammatory gene transcription in tolerance. Created with BioRender.com. TLR4, Toll-like receptor 4; LPS, Bacterial Lipopolysaccharide; MyD88, myeloid differentiation factor 88; TRIF, TIR-domain containing adapter-inducing interferon; TF, Transcription factor; STAT1, signal transducer and activator of transcription; IRAK, interleukin-1 receptor-associated kinase; TRAF6, TNF Receptor Associated Factor 6; SHIP; SH2 domain-containing inositol phosphatase 1; IKK, Ikappa B Kinase; TBK, TANK-binding kinase 1; MAPK, Mitogen-Activated Protein Kinase; I-KB, nuclear factor of kappa light polypeptide gene enhancer in B-cells inhibitor; IRF, Interferon regulatory factors; SWI/SNF, SWItch/Sucrose Non-Fermentable; BRG1, Brahma-related gene-1; HDAC, Histone deacetylase; H1, H1.1 Linker Histone; HP1,Heterochromatin protein-1; HMGB1, High Mobility Group Box 1; DNMT, DNA methyltransferase; MLL, mixed lineage leukemia (lysine methyl transferase); JMJD, Jumonji domain containing protein; BCL6, B-cell lymphoma 6; MBD3, Methyl-CpG Binding Domain Protein 3.
